Terbinafine
KEGG compound C08079

[Properties]
* Formula: C21H25N
* Exact mass: 291.1987
* Mol weight: 291.43

[Comment]
* Same as: D02375

[Cross-references]
* CAS: 91161-71-6
* PubChem: 10279
* NIKKAJI: J126.310B
